Relations of Homo sapiens LCE2D in Comparative Toxicogenomics Database, through Pathway Commons
Pathway Commons computed the links between genes from records about chemicals. Many just mean that two genes share a chemical or a treatment in the cited papers.

LCE2D is affected by Arsenic [PMID 32525701]; CGP 52608 [PMID 28238834]; Lactic Acid [PMID 30851411]; aflatoxin B1 [PMID 27153756]; benzo[a]pyrene [PMID 27901495]; disodium selenite [PMID 18175754]; valproic acid [PMID 29154799].
LCE2D is in a complex with RORA.